Data on one enzyme class from the literature (BRENDA)
Reaction: Hydrolysis of proteins with specificity similar to that of pepsin A, but also cleaves Cys(SO3H)7-/-Gly and Leu17-/-Val in the B chain of insulin

Natural substrates and products:
- the enzyme is involved in protein degradation in wood destroying by the fungus; Scytalidium lignicola [Murao 2004]

Substrates and products:
- no cleavage of the Hi6-Pro7 bond of angiotensin I; Scytalidium lignicola [Murao 2004]
- trypsinogen activation, substrate specificity; Scytalidium lignicola, Scytalidium lignicola A-2 [Oda 1976b]
- Asp-Arg-Val-Tyr-Ile-His-Pro-Phe-His-Leu-Leu-Val-Tyr-Ser + H2O -> Asp-Arg-Val-Tyr + Ile-His-Pro-Phe + His-Leu + Leu-Val-Tyr-Ser (cleavage of Tyr-Ile, Phe-His and Leu-Leu bond); Scytalidium lignicola [Oda 1976b]
- Benzyloxycarbonyl-Ala-Ala-Lys-Ala-Ala-Ala + H2O -> Benzyloxycarbonyl-Ala-Ala-Lys + Ala-Ala-Ala; Scytalidium lignicola, Scytalidium lignicola A-2 [Morihara 1979]
- Benzyloxycarbonyl-Ala-Leu-Ala-Ala + H2O -> Benzyloxycarbonyl-Ala-Leu + Ala-Ala; Scytalidium lignicola, Scytalidium lignicola A-2 [Morihara 1979, Oda 1976b]
- Benzyloxycarbonyl-Ala-Lys-Ala-Ala-Ala + H2O -> Benzyloxycarbonyl-Ala-Lys + Ala-Ala-Ala; Scytalidium lignicola, Scytalidium lignicola A-2 [Morihara 1979]
- benzyloxycarbonyl-Ala-Phe-Gly-Ala + H2O -> benzyloxycarbonyl-Ala-Phe + Gly-Ala; Scytalidium lignicola [Morihara 1979]
- benzyloxycarbonyl-Ala-Phe-Leu-Ala + H2O -> benzyloxycarbonyl-Ala-Phe + Leu-Ala; Scytalidium lignicola [Morihara 1979]
- Benzyloxycarbonyl-Gly-Leu-Ala-Ala + H2O -> Benzyloxycarbonyl-Gly-Leu + Ala-Ala; Scytalidium lignicola, Scytalidium lignicola A-2 [Oda 1976b]
- benzyloxycarbonyl-Gly-Phe-Leu-Ala + H2O -> benzyloxycarbonyl-Gly-Phe + Leu-Ala; Scytalidium lignicola [Morihara 1979]
- Benzyloxycarbonyl-Leu-Ala-Ala + H2O -> Benzyloxycarbonyl-Leu + Ala-Ala (slow hydrolysis); Scytalidium lignicola [Morihara 1979]
- benzyloxycarbonyl-Lys-Ala-Ala-Ala + H2O -> benzyloxycarbonyl-Lys-Ala + Ala-Ala; Scytalidium lignicola [Morihara 1979]
- benzyloxycarbonyl-Lys-Leu-Ala-Ala + H2O -> benzyloxycarbonyl-Lys-Leu + Ala-Ala; Scytalidium lignicola [Morihara 1979]
- benzyloxycarbonyl-Phe-Glu-Ala-Ala + H2O -> benzyloxycarbonyl-Phe-Glu + Ala-Ala; Scytalidium lignicola [Morihara 1979]
- Benzyloxycarbonyl-Phe-Leu-Ala + H2O -> Benzyloxycarbonyl-Phe + Leu-Ala; Scytalidium lignicola, Scytalidium lignicola A-2 [Oda 1976b]
- Benzyloxycarbonyl-Phe-Leu-Ala + H2O -> Benzyloxycarbonyl-Phe + Leu-Ala (slow hydrolysis); Scytalidium lignicola [Morihara 1979]
- Benzyloxycarbonyl-Phe-Leu-Ala-Ala + H2O -> ?; Scytalidium lignicola, Scytalidium lignicola A-2 [Oda 1986b, Morihara 1979]
- Benzyloxycarbonyl-Phe-Leu-Ala-Ala + H2O -> Benzyloxycarbonyl-Phe-Leu + Ala-Ala; Scytalidium lignicola, Scytalidium lignicola A-2 [Morihara 1979]
- benzyloxycarbonyl-Phe-Lys-Ala-Ala + H2O -> benzyloxycarbonyl-Phe-Lys + Ala-Ala; Scytalidium lignicola [Morihara 1979]
- Benzyloxycarbonyl-Phe-Tyr-Ala + H2O -> Benzyloxycarbonyl-Phe + Tyr-Ala; Scytalidium lignicola, Scytalidium lignicola A-2 [Oda 1976b]
- Benzyloxycarbonyl-Phe-Tyr-Ala + H2O -> Benzyloxycarbonyl-Phe + Tyr-Ala (slow); Scytalidium lignicola [Morihara 1979]
- Benzyloxycarbonyl-Phe-Tyr-Ala-Ala + H2O -> Benzyloxycarbonyl-Phe-Tyr + Ala-Ala; Scytalidium lignicola [Ichishima 1981, Morihara 1979]
- casein + H2O -> ?; Scytalidium lignicola, Scytalidium lignicola A-2 [Oda 1974]
- FVNQHLCGSHLVEALYLVCGERGFFYTPKA + H2O -> FVNQHLC + GSHLVEALYLVCGERGF + FYTPKA (i.e. insulin B chain, cleavage site specificity); Scytalidium lignicola [Murao 2004]
- N-tert-Butoxycarbonyl-Phe-Arg(NO2)-Ala-Phe 4-nitrophenyl ester + H2O -> ?; Scytalidium lignicola, Scytalidium lignicola C, Scytalidium lignicola A-2 [Oda 1986a]
- N-tert-Butoxycarbonyl-Phe-Arg(NO2)-Gly-Phe 4-nitrophenyl ester + H2O -> ?; Scytalidium lignicola, Scytalidium lignicola C, Scytalidium lignicola A-2 [Oda 1986a]
- Oxidized insulin B-chain + H2O specifically hydrolyzes Cys7-Gly8 bond; products: (not stated); Scytalidium lignicola [Oda 1976a]
- Phenyloxycarbonyl-Ala-Ala-Lys-Ala-Ala-Ala + H2O -> Phenyloxycarbonyl-Ala-Ala-Lys + Ala-Ala-Ala; Scytalidium lignicola [Oda 1976b]
- Phenyloxycarbonyl-Ala-Lys-Ala-Ala-Ala + H2O -> Phenyloxycarbonyl-Ala-Lys + Ala-Ala-Ala; Scytalidium lignicola [Oda 1976b]
- Phenyloxycarbonyl-Ala-Phe-Gly-Ala + H2O -> Phenyloxycarbonyl-Ala-Phe + Gly-Ala; Scytalidium lignicola [Oda 1976b]
- Phenyloxycarbonyl-Ala-Phe-Leu-Ala + H2O -> Phenyloxycarbonyl-Ala-Phe + Leu-Ala; Scytalidium lignicola [Oda 1976b]
- Phenyloxycarbonyl-Glu-Leu-Ala-Ala + H2O -> Phenyloxycarbonyl-Glu-Leu + Ala-Ala; Scytalidium lignicola [Oda 1976b]
- Phenyloxycarbonyl-Gly-Leu-Gly-Phe + H2O -> Phenyloxycarbonyl-Gly-Leu + Gly-Phe; Scytalidium lignicola [Oda 1976b]
- Phenyloxycarbonyl-Gly-Phe-Gly-Ala + H2O -> Phenyloxycarbonyl-Gly-Phe + Gly-Ala; Scytalidium lignicola [Oda 1976b]
- Phenyloxycarbonyl-Leu-Leu-Ala-Ala + H2O -> Phenyloxycarbonyl-Leu-Leu + Ala-Ala; Scytalidium lignicola [Oda 1976b]
- Phenyloxycarbonyl-Lys-Ala-Ala-Ala-Ala + H2O -> Phenyloxycarbonyl-Lys-Ala + Ala-Ala-Ala; Scytalidium lignicola [Oda 1976b]
- Phenyloxycarbonyl-Lys-Leu-Ala-Ala + H2O -> Phenyloxycarbonyl-Lys-Leu + Ala-Ala; Scytalidium lignicola [Oda 1976b]
- Phenyloxycarbonyl-Phe-Ala-Ala-Ala + H2O -> Phenyloxycarbonyl-Phe-Ala + Ala-Ala; Scytalidium lignicola [Oda 1976b]
- Phenyloxycarbonyl-Phe-Glu-Ala-Ala + H2O -> Phenyloxycarbonyl-Phe-Glu + Ala-Ala; Scytalidium lignicola [Oda 1976b]
- Phenyloxycarbonyl-Phe-Gly-Ala + H2O -> ?; Scytalidium lignicola [Oda 1976b]
- Phenyloxycarbonyl-Phe-Leu-Ala-Ala + H2O -> Phenyloxycarbonyl-Phe-Leu + Ala-Ala; Scytalidium lignicola [Oda 1976b]
- Phenyloxycarbonyl-Phe-Lys-Ala-Ala + H2O -> Phenyloxycarbonyl-Phe-Lys + Ala-Ala; Scytalidium lignicola [Oda 1976b]
- Phenyloxycarbonyl-Tyr-Leu-Ala-Ala + H2O -> Phenyloxycarbonyl-Tyr-Leu + Ala-Ala; Scytalidium lignicola [Oda 1976b]
- Proangiotensin + H2O -> ? (enzyme form A-1 hydrolyzes Tyr4-Ile5 and Phe8-His9); Scytalidium lignicola [Ichishima 1981]
- Succinyl-Phe-Arg-Ala-Phe 4-nitrophenyl ester + H2O -> ?; Scytalidium lignicola, Scytalidium lignicola A-2 [Morihara 1979]
- Succinyl-Phe-Arg-Ala-Phe 4-nitrophenyl ester + H2O -> ? (at high rate); Scytalidium lignicola, Scytalidium lignicola C, Scytalidium lignicola A-2 [Oda 1986a, Oda 1986b]
- Z-Phe-Xaa-Ala-Ala + H2O -> Z-Phe-Xaa + Ala-Ala (cleavage site specificity); Scytalidium lignicola [Murao 2004]
- Z-Xaa-Leu-Ala-Ala + H2O -> Z-Xaa-Leu + Ala-Ala (cleavage site specificity); Scytalidium lignicola [Murao 2004]

Metals and ions:
- CuCl2 (activates); Scytalidium lignicola [Oda 1974]
- MnCl2 (activates); Scytalidium lignicola [Oda 1974]

Inhibitors (-):
- a related enzyme from the same organism, proteinase C is also insensitive to these inhibitors; diazoacetyl-DL-norleucine methyl ester; diisopropyl fluorophosphate; methyl 2-diazoacetamidohexanoate, 1,2-epoxy-3-(4-nitrophenyl)propane; not: EDTA; Streptomyces-pepsin inhibitor; Scytalidium lignicola [Oda 1974]
- a related enzyme from the same organism, proteinase C is also insensitive to these inhibitors; diazoacetyl-DL-norleucine methyl ester; methyl 2-diazoacetamidohexanoate, 1,2-epoxy-3-(4-nitrophenyl)propane; Streptomyces-pepsin inhibitor; talopeptin (MK-1, metal proteinase inhibitor); thiolstatin (thiol proteinase inhibitor); Scytalidium lignicola [Oda 1986a]
- a related enzyme from the same organism, proteinase C is also insensitive to these inhibitors; pepstatin; Scytalidium lignicola [Morihara 1979]
- the enzyme is insensitive to pepstatin and inhibitor S-PI, i.e. Ac-VV-statine-A-statine, statine is 4-amino-3-hydroxy-6-methylheptanoic acid, no inhibition by diazoacetyl-DL-norleucine methyl ester or 1,2-epoxy-3-(4-nitrophenoxy)propane; Scytalidium lignicola [Murao 2004]
- Ac-pepstatin (benzyloxycarbonyl-Gly-Leu-Ala-Ala as substrate); Scytalidium lignicola [Morihara 1979]
- alpha-Microbial alkaline proteinase inhibitor (weak); Scytalidium lignicola [Oda 1986a]
- angiotensin I; Scytalidium lignicola [Majima 1988]
- Benzyloxycarbonyl-Gly-Pro-Phe-Leu-Ala (benzyloxycarbonyl-Gly-Leu-Ala-Ala as substrate); Scytalidium lignicola [Morihara 1979]
- benzyloxycarbonyl-Phe (benzyloxycarbonyl-Gly-Leu-Ala-Ala as substrate); Scytalidium lignicola [Morihara 1979]
- Benzyloxycarbonyl-Phe-D-Leu-Ala-Ala (benzyloxycarbonyl-Gly-Leu-Ala-Ala as substrate); Scytalidium lignicola [Morihara 1979]
- Benzyloxycarbonyl-Phe-Leu (benzyloxycarbonyl-Gly-Leu-Ala-Ala as substrate); Scytalidium lignicola [Morihara 1979]
- Benzyloxycarbonyl-Phe-Leu-Ala (benzyloxycarbonyl-Gly-Leu-Ala-Ala as substrate); Scytalidium lignicola [Morihara 1979]
- I2; Scytalidium lignicola [Oda 1974]
- KMnO4 (weak); Scytalidium lignicola [Oda 1974]
- N-bromosuccinimide; Scytalidium lignicola [Oda 1974]

KM:
- kinetic studies; Scytalidium lignicola [Oda 1986b]
- kinetic studies with synthetic peptides; Scytalidium lignicola [Morihara 1979]
- 0.5 mM for Succinyl-Phe-Arg-Ala-Phe 4-nitrophenyl ester (enzyme form C); Scytalidium lignicola [Oda 1986a]
- 0.6 mM for Benzyloxycarbonyl-Ala-Phe-Leu-Ala; Scytalidium lignicola [Morihara 1979]
- 0.8 mM for benzyloxycarbonyl-Phe-Lys-Ala-Ala; Scytalidium lignicola [Morihara 1979]
- 1 mM for Succinyl-Phe-Arg-Ala-Phe 4-nitrophenyl ester (benzyloxycarbonyl-Phe-Leu-Ala-Ala, benzyloxycarbonyl-Ala-Ala-Lys-Ala-Ala-Ala); Scytalidium lignicola [Morihara 1979]
- 1 mM for Succinyl-Phe-Arg-Ala-Phe 4-nitrophenyl ester (enzyme form A-2); Scytalidium lignicola [Oda 1986a]
- 1.1 mM for Benzyloxycarbonyl-Ala-Leu-Ala-Ala; Scytalidium lignicola [Morihara 1979]
- 1.3 mM for Benzyloxycarbonyl-Gly-Phe-Leu-Ala; Scytalidium lignicola [Morihara 1979]
- 1.5 mM for Benzyloxycarbonyl-Ala-Phe-Gly-Ala; Scytalidium lignicola [Morihara 1979]
- 1.6 mM for Benzyloxycarbonyl-Phe-Tyr-Ala-Ala; Scytalidium lignicola [Morihara 1979]
- 2.1 mM for Benzyloxycarbonyl-Lys-Leu-Ala-Ala; Scytalidium lignicola [Morihara 1979]
- 2.5 mM for Benzyloxycarbonyl-Lys-Ala-Ala-Ala; Scytalidium lignicola [Morihara 1979]
- 3.1 mM for Benzyloxycarbonyl-Ala-Lys-Ala-Ala-Ala; Scytalidium lignicola [Morihara 1979]
- 3.7 mM for benzyloxycarbonyl-Phe-Glu-Ala-Ala; Scytalidium lignicola [Morihara 1979]

Localisation:
- extracellular (the enzyme is secreted); Scytalidium lignicola [Murao 2004]

Source tissue:
- culture filtrate; Scytalidium lignicola [Oda 1974, Oda 1986a, Oda 1986c]

Post-translational modification:
- glycoprotein (30% (expressed as the glucose equivalent)); Scytalidium lignicola [Oda 1986a]
- glycoprotein (carbohydrate content: 8-12% (enzyme form A-1 and A-2)); Scytalidium lignicola [Oda 1974, Oda 1976b]
- glycoprotein (contains 3 mol of glucosamine and 10-15 mol of mannose); Scytalidium lignicola [Oda 1976b]
- glycoprotein (the enzyme contains 3 mol of glucosamine and 10 mol of mannose); Scytalidium lignicola [Murao 2004]
- glycoprotein glycopeptide is composed of mannose, glucosamine, asparagine, serine and glycine in an approximate molar ratio of 10:3:2:1:1, possible structure; Scytalidium lignicola [Murao 1978]

Molecular weight:
- 36000 Da (Scytalidium lignicolum, gel filtration); Scytalidium lignicola [Oda 1986a]
- 40000 Da (Scytalidium lignicolum, sedimentation equilibrium method); Scytalidium lignicola [Oda 1976b]
- 40000 Da (sedimentation equilibrium analysis); Scytalidium lignicola [Murao 2004]
- 40600 Da (Scytalidium lignicolum, sedimentation equilibrium analysis); Scytalidium lignicola [Oda 1986a]
- 43000 Da (Scytalidium lignicolum, enzyme form A-1 and A-2, gel filtration); Scytalidium lignicola [Oda 1974]

pH optimum:
- 2 (casein); Scytalidium lignicola [Oda 1986a]
- 3-3.5 (casein); Scytalidium lignicola [Oda 1974]
- 3-3.5 (substrate casein); Scytalidium lignicola [Murao 2004]
- 3.6 (benzyloxycarbonyl-Phe-Glu-Ala-Ala, enzyme form A-1 and A-2); Scytalidium lignicola [Morihara 1979]

pH range:
- 2-3.8 (2: about 50% of activity maximum, 3.8: about 80% of activity maximum); Scytalidium lignicola [Oda 1974]

Temperature optimum:
- 50 °C; Scytalidium lignicola [Oda 1986a]
- 55 °C (enzyme form A-1 and A-2); Scytalidium lignicola [Oda 1974]

Temperature range:
- 39-63 °C (39°C: about 40% of activity maximum, 63°C: 60% of activity maximum); Scytalidium lignicola [Oda 1974]

pI:
- 3.6 (isozyme A-1); Scytalidium lignicola [Murao 2004]
- 3.8 (isozyme A-2); Scytalidium lignicola [Murao 2004]

pH stability:
- 2.5-5.5 (37°C, 20 h, stable); Scytalidium lignicola [Oda 1974]
- 3-5 (37°C, 20 h, stable); Scytalidium lignicola [Oda 1986a]
- 4 (15 min, stable below 50°C, about 60% loss of activity at 60°C); Scytalidium lignicola [Oda 1974]
- 4.8 (15 min, stable below 55°C, complete loss of activity at 68°C); Scytalidium lignicola [Oda 1986a]

Thermal stability:
- 37 °C (pH 2.5-5.5, 20 h, stable); Scytalidium lignicola [Oda 1974]
- 37 °C (pH 3-5, 20 h, stable); Scytalidium lignicola [Oda 1986a]
- 50 °C (pH 4.0, 15 min, stable below); Scytalidium lignicola [Oda 1974]
- 55 °C (pH 4.8, 15 min, stable below); Scytalidium lignicola [Oda 1986a]
- 60 °C (pH 4.0, 15 min, 60% loss of activity); Scytalidium lignicola [Oda 1974]
- 68 °C (pH 4.8, 15 min, complete loss of activity); Scytalidium lignicola [Oda 1986a]

Purification:
- enzyme form: A-1 and A-2; Scytalidium lignicola [Oda 1974]
- proteinase C; Scytalidium lignicola [Oda 1986a]

Organism:
- ATCC 24568; Scytalidium lignicola [Oda 1976a, Murao 1978]

Enzyme: EC 3.4.23.31: Scytalidopepsin A.
Class: Hydrolases > Acting on peptide bonds (peptidases) > Aspartic endopeptidases
Synonyms: Scytalidium aspartic proteinase A, Proteinase, Scytalidium lignicolum aspartic, Proteinase, Scytalidium lignicolum aspartic, A-2, Proteinase, Scytalidium lignicolum aspartic, A-I, Proteinase, Scytalidium lignicolum aspartic, C-, Scytalidium lignicolum aspartic proteinase, Scytalidium lignicolum acid proteinase, Scytalidium lignicolum carboxyl proteinase, Scytalidium sp. pepstatin-insensitive carboxyl proteinase A
Protein:
- Scytalidium lignicola [Oda 1976a, Murao 1978]
- A-2; Scytalidium lignicola A-2, Scytalidium lignicola [Oda 1974, Oda 1986a, Oda 1986b, Morihara 1979, Oda 1976b, Oda 1986c]
- A-2; C; ATCC 24568; Scytalidium lignicola [Oda 1986a]
- A-2; enzyme form: A-1; Scytalidium lignicola [Oda 1986c]
- A-2; enzyme form: A-1; ATCC 24568; Scytalidium lignicola [Oda 1974, Morihara 1979]
- C; Scytalidium lignicola C [Oda 1986a]
- Scytalidium lignicolumn; A-2; enzyme form: A-1; ATCC 24568; Scytalidium lignicola [Oda 1976b]
- enzyme form: A-1; Scytalidium lignicola [Majima 1988, Ichishima 1981]
- strain ATCC 24568, isozymes A-1 and A-2; Scytalidium lignicola [Murao 2004]
Names used:
- Scytalidium sp. pepstatin-insensitive carboxyl proteinase A; Scytalidium lignicola [Murao 2004]

References:
[Majima 1988] Majima, E.; Oda, K.; Murao, S.; Ichishima, E. Comparative study on the specificities of several fungal aspartic and acidic proteinases towards the tetradecapeptide of a renin substrate (1988), Agric. Biol. Chem., 52, 787-793.
[Oda 1974] Oda, K.; Murao, S. New acid proteases from Scytalidium lignicolum M-133. II. Purification and some enzymatic properties of acid protease A and B of Scytalidium lignicolum ATCC 24568. (1974), Agric. Biol. Chem., 38, 2435-2444.
[Oda 1976a] Oda, K.; Murao, S. Studies on new acid proteases from Scytalidium lignicolum M-133. Part V. Action of Scytalidium lignicolum acid proteases on the insulin B-chain (1976), Agric. Biol. Chem., 40, 1221-1225.
[Oda 1986a] Oda, K.; Torishima, H.; Murao, S. Purification and characterization of acid proteinase C of Scytalidium lignicolum ATCC 24568 (1986), Agric. Biol. Chem., 50, 651-658.
[Oda 1986b] Oda, K.; Murao, S. Studies on new acid proteases from Scytalidium lignicolum ATCC 24568. Part VIII. Kinetic studies on S-PI(pepstatin Ac)-insensitive acid proteinases of Scytalidium lignicolum ATCC 24568. Evidence identifying them with a carboxyl proteinase group (1986), Agric. Biol. Chem., 50, 659-663.
[Ichishima 1981] Ichishima, E.; Majima, E.; Emi, M.; Hayashi, K.; Murao, S. Enzymic cleavage of the histidyl-prolyl bond of proangiotensin by carboxyl proteinases from Aspergillus sojae and Scytalidium lignicolum (1981), Agric. Biol. Chem., 45, 2391-2393.
[Morihara 1979] Morihara, K.; Tsuzuki, H.; Murao, S.; Oda, K. Pepstatin-insenstive acid proteases from Scytalidium lignicolum. Kinetic study with synthetic peptides (1979), J. Biochem., 85, 661-668.
[Oda 1976b] Oda, K.; Murao, S.; Oka, T.; Morihara, K. Pepstatin-insensitive acid proteases from Scytalidium lignicolum. Kinetic study with synthetic peptides (1976), Agric. Biol. Chem., 40, 859-866.
[Oda 1986c] Oda, K.; Murao, S. Studies on new acid proteases from Scytalidium lignicolum ATCC 24568. Part IX. Additional evidence for the identity of Scytalidium lignicolum acid proteinases with the carboxyl proteinase group: the interaction between angiotensin I and S-PI-insensitive acid proteinases by means of a zinc(II)-dye complex as a probe (1986), Agric. Biol. Chem., 50, 1995-2001.
[Murao 1978] Murao, S.; Morita, N.; Yamamoto, Y.; Oda, K. Studies on new acid proteases from Scytalidium lignicolum M-133. Part VI. Partial structure of glycopeptide obtained from Scytalidium lignicolum acid protease A (1978), Agric. Biol. Chem., 42, 1343-1349.
[Murao 2004] Murao, S. Scytalidopepsin A (2004), Handbook of Proteolytic Enzymes (Barrett, J. ; Rawlings, N. D. ; Woessner, J. F. , eds. ), 1, 224-225.